# Crisaborole Drug Metabolism (SMP0130654, PW132322)

Organism: Homo sapiens
Category: Metabolite Pathway / Metabolic

## Description
Crisaborole is a drug that is not metabolized by the human body as determined by current research and biotransformer analysis. Crisaborole passes through the liver and is then excreted from the body mainly through the kidney.

## Proteins
Solute carrier organic anion transporter family member 1B1 (SLCO1B1, Q9Y6L6)

## Compounds and other labels in the diagram
Liver

## References
PMID 29126136, PMID 10358072, PMID 10601278, PMID 10644574